Pathway figure: Caspase 3 and Cleaved Caspase 3 Expression in Tumorogenesis and Its Correlations with Prognosis in Head and Neck Cancer: A Systematic Review and Meta-Analysis
Paper: Caspase 3 and Cleaved Caspase 3 Expression in Tumorogenesis and Its Correlations with Prognosis in Head and Neck Cancer: A Systematic Review and Meta-Analysis. Fábio França Vieira e Silva, et al. Int J Mol Sci. 2022 Oct;23(19):11937. PMC9569947, F1
Candidate Homo sapiens genes, from OCR of the figure and alias matching: CASP1, CASP2, CASP4, CASP5, CASP6, CASP8, CASP9, CASP10, CASP12, CASP14, CASP3, CASP7, TP53, TP63, TP73, APAF1, BAK1, BAX, DIABLO, BCL2

Caption: Caspase 3 pathway. The apoptotic process can be triggered by external or internal signals that lead to a common outcome. The extrinsic pathway can be activated when death ligands bind to their corresponding death receptor. Upon ligand binding, an adapter protein is recruited. This leads to the activation of Caspase 8. The intrinsic pathway is initiated by pathological intracellular processes such as DNA damage, nutrient deprivation or oxidative stress. Increased levels of pro-apoptotic proteins such as Bax or Bak (from the family of Bcl-2 proteins) may also be associated with this activation. This triggers the release of cytochrome c from mitochondria, which then binds to and activates apoptosis protease activator protein 1 (Apaf-1), which in turn binds to and activates Caspase 9. Active Caspase 8 or Caspase 9 triggers the cleavage of Caspase 3 through its proenzyme. For apoptosis to take place, inhibitory apoptosis proteins (IAP) must be inactivated by Smac/Diablo proteins.
